Pathway figure: Biosynthetic pathway of caproic acid and other organic acids in C. butyricum GD1-1
Paper: Genome Analysis and Optimization of Caproic Acid Production of Clostridium butyricum GD1-1 Isolated from the Pit Mud of Nongxiangxing Baijiu. Min Li, et al. J Microbiol Biotechnol. 2023 Oct 28;33(10). PMC10619560, F4
Text mining of the figure suggests these Homo sapiens genes: HBD, CAT

Caption: The biosynthetic pathway of caproic acid and other organic acids in C. butyricum GD1-1
